Putrescine biosynthesis via agmatine pathway in Pseudomonas syringae pv. tomato (strain ATCC BAA-871 / DC3000)

Class: Amine and polyamine biosynthesis

Sub-pathway: N-carbamoylputrescine from agmatine
Step 1 of 1: Agmatine deiminase, gene aguA (PSPTO_5393), UniProt Q87UB2, EC 3.5.3.12
  agmatine + H2O = N-carbamoylputrescine + NH4(+) [RHEA:18037]
  Evidence for the pathway: by sequence model
